Ligand: DSCAM
Organism: Homo sapiens
Protein name: Cell adhesion molecule DSCAM

Receptors in cell-cell communication lists:
DCC (Netrin receptor DCC): listed by CellTalkDB, EMBRACE (via LIANA), LIANA consensus, LRdb, NicheNet v1, NicheNet v2, OmniPath ligrecextra, Ramilowski 2015, iTALK; putative; predicted; PMID 19196994
PTPRM (Receptor-type tyrosine-protein phosphatase mu): listed by Cellinker (via LIANA), ICELLNET v2, NicheNet v2; Cell adhesion; PMID 32822567
PTPRT (Receptor-type tyrosine-protein phosphatase T): listed by Cellinker (via LIANA), ICELLNET v2, NicheNet v2; Cell adhesion; PMID 32822567
NOTCH3 (Neurogenic locus notch homolog protein 3): listed by Cellinker (via LIANA), NicheNet v2
PTPRK (Receptor-type tyrosine-protein phosphatase kappa): listed by Cellinker (via LIANA), NicheNet v2
DSCAM (Cell adhesion molecule DSCAM): listed by NicheNet v2
ESR1 (Estrogen receptor): listed by NicheNet v1; predicted
LGR4 (Leucine-rich repeat-containing G protein-coupled receptor 4): listed by NicheNet v1; predicted
UNC5C (Netrin receptor UNC5C): listed by ConnectomeDB2025; PMID 22685302